Glycolysis in Methylobacterium sp. (strain 4-46)

Class: Carbohydrate degradation

Sub-pathway: pyruvate from D-glyceraldehyde 3-phosphate
Step 3 of 5: 2,3-bisphosphoglycerate-dependent phosphoglycerate mutase, gene gpmA (M446_2067), UniProt B0UBD4, EC 5.4.2.11
  (2R)-2-phosphoglycerate = (2R)-3-phosphoglycerate [RHEA:15901]
  Function: Catalyzes the interconversion of 2-phosphoglycerate and 3-phosphoglycerate.
  Evidence for the pathway: by sequence model
